Organism: Homo sapiens
Category: Drug Action

Description
Podofilox, also called podophyllotoxin or Condylox, is a topical agent used for the treatment of external genital warts (Condyloma acuminatum) and perianal warts.This drugs comes from the roots of podophyllum plants. It is very irritating to skin and mucous membranes, has keratolytic actions and may have antineoplastic properties. The exact mechanism of action is not well understood, but it does appear that Podofilox and its derivatives may bind and inhibit topoisomerase II during late S and early G2 stages of the cell mitosis. The drug possibly binds and stabilizes the temporary break caused by topoisomerase II. This disrupts the reparation of the break through which double-stranded DNA passes and therefore, stops DNA unwinding and replication. This drug is also studied as a possible tubulin alpha-4A and tubulin beta chains inhibitor. It is available as a topical solution.

Proteins
DNA topoisomerase 2-alpha (TOP2A, P11388)

Compounds and other labels in the diagram
Magnesium; Podofilox

References
PMID 10783066, PMID 1331331, PMID 1334447, PMID 16061385, PMID 11752352, PMID 29126136, PMID 19286405, PMID 1411635, PMID 2845399, PMID 8393377, PMID 9795238

Pathway: Podofilox Action Pathway (SMP0126010, PW127584)